Automatic matches of the figure's words to Homo sapiens gene names (unchecked): BMP2, BMP4, EGF, LTA, APP, CD46, TIRAP, MYD88, TRAF2, LCK, ZAP70, PLCG2, UBE2V1, TAB1, SI, RELA, HDAC1, HDAC2, LPP, INA

Caption: Pathway analysis of transcriptome data in skin using Ingenuity Pathway Analysis® software suggested activation of both classical and alterative NFKB pathways. Most of molecules in NFKB pathways were upregulated, such as p65/RelA and NFKB p52/RelB in the mutant group from the pooled expression data of 2-, 4-, 6-, 8-, and 10-week old mice. upregulation; downregulation; □ no significant change
Paper: Inhibition of NFKB signaling retards eosinophilic dermatitis in SHARPIN-deficient mice. Yanhua Liang, et al. J Invest Dermatol. ;131(1):141-149. PMC3071979, F2
Pathway figure: Inhibition of NFKB signaling retards eosinophilic dermatitis in SHARPIN-deficient mice
